# SIT4

Organism: Saccharomyces cerevisiae S288C
Source: Gene Ontology annotations (SGD)

Targets (2):
- SFB3 (S000001140), Sfb3p: target of protein serine/threonine phosphatase activity, mutant phenotype, PMID 23864707
- SEC31 (S000002354), Sec31p: target of protein serine/threonine phosphatase activity, mutant phenotype, PMID 23864707

Regulator gene: S000002205, type 2A-related serine/threonine-protein phosphatase SIT4
